KIAA1244: innate immunity interactions
Curated in InnateDB. Organism: Homo sapiens.

RNF2 (RING1B) physically associates with KIAA1244 (ARFGEF3) (physical association). anti bait coimmunoprecipitation, epithelial cell, prostate gland, PMID 24457600